diacylglycerolhomoserine (18:1(9Z)/18:1(11Z)) (cpd30255) in ModelSEED biochemistry

Formed in:
- S-Adenosyl-L-methionine + 1,2-Diacyl-sn-glycerol (1-(9Z)-octadecenoyl,2-(11Z)-octadecenoyl, 18:1(9Z)/18:1(11Z)) <=> H+ + 5-Methylthioadenosine + diacylglycerolhomoserine (18:1(9Z)/18:1(11Z)) (rxn34845)
Consumed in:
- 3 S-Adenosyl-L-methionine + diacylglycerolhomoserine (18:1(9Z)/18:1(11Z)) <=> 3 S-Adenosyl-homocysteine + 3 H+ + diacylglyceryl-N,N,N-trimethylhomoserine (18:1(9Z)/18:1(11Z)) (rxn35139)